Elf3 (MGI:MGI:1101781)
GO-CAM causal activity model. Organism: Mus musculus.

Annotated activities:
- Elf3 has DNA binding [PMID 11893733]
- Elf3 has DNA-binding transcription factor activity [PMID 11893733]
- Elf3 acts causally upstream of or within anatomical structure morphogenesis [PMID 11984530]
- Elf3 acts causally upstream of or within regulation of DNA-templated transcription [PMID 11984530]
- Elf3 acts causally upstream of or within extracellular matrix organization [PMID 11984530]
- Elf3 acts causally upstream of or within embryo development [PMID 11984530]
- Elf3 acts causally upstream of or within blastocyst development [PMID 16630543]
- Elf3 acts causally upstream of or within positive regulation of transcription by RNA polymerase II [PMID 16630543]
Other statements:
- Elf3 (located in nucleus) [PMID 11893733]